MNXR131587: reaction in the MetaNetX namespace

Reaction: acetophenone (MNXM1719) + H(+) (MNXM1) + NADPH (MNXM738702) = NADP(+) (MNXM5) + (R)-1-phenylethanol (MNXM730054)
Mass and charge balanced.
EC numbers: 1.1.1

The same reaction in each source database:
- Rhea 68136: acetophenone + NADPH + H(+) = (R)-1-phenylethanol + NADP(+)
- SABIO-RK 12909: NADP+ + R-(+)-1-Phenylethanol = H+ + NADPH + Acetophenone
